quinaldic acid
Homo sapiens, Comparative Toxicogenomics Database, MeSH C008898

Effects on cell and tissue processes:
- [sodium arsenite affects heterocycle metabolic process] which results in increased abundance of quinaldic acid, in Hep G2 Cells (PMID 38734222)
